Pathway figure: Central metabolic decision-making network of GAS links carbon source availability to virulence expression
Paper: Carbon metabolism and niche adaptation in Streptococcus pyogenes pathogenesis. Wei Xu, et al. mSphere. 2026 Apr;11(4). PMC13123708, F1
Possible Homo sapiens genes, matched automatically to the figure's text: GAL, PTS, MAL, MGA

Caption: The central metabolic decision-making network of GAS links carbon source availability to virulence expression. Carbon sources depicted include sucrose (Suc), maltose (Mal), lactose (Lac), N-acetylglucosamine (GlcNAc), galactose (Gal), and sialic acid (Sia). Environmental and nutrient cues shape carbon flux through core pathways, including glycolysis, homolactic fermentation (LDH), and mixed-acid fermentation (PDH/PFL), which together define GAS core metabolism. Under nutrient-limited conditions, metabolic flux is reprogrammed to promote amino acid catabolism (e.g., the ADI pathway) and to downregulate fatty acid biosynthesis. Metabolic intermediates and end-products function as signaling molecules that modulate the activity of global regulators (indicated in magenta), thereby coupling metabolic state to transcriptional control. These regulators directly govern the expression of key virulence determinants, including the hyaluronic acid capsule, exotoxins (SpeA, SpeB), and other immunomodulatory effectors, coordinating virulence programs with metabolic capacity and environmental adaptation. Dotted arrows indicate pathways not depicted in detail. Created with BioRender.com
